SEC61A2: pathway-derived functional interactions
Reactome functional interaction network. Organism: Homo sapiens.

- SEC61A2 is functionally linked, without direction, to [same complex] SEC61B, SEC61G.